Ligand: tubastatin A
Type: synthetic organic

Targets:
histone deacetylase 1 [HDAC1] (inhibitor, inhibition; pIC50 4.9; human)
histone deacetylase 6 [HDAC6] (inhibitor, inhibition, selective; pIC50 7.8; human)
histone deacetylase 8 [HDAC8] (inhibitor, inhibition; pIC50 6.1; human)